A KEGG ortholog group

Functional classification:
KEGG Orthology (KO) > Brite Hierarchies > Protein families: signaling and cellular processes > Transporters
Transporters > ABC transporters, prokaryotic type > Saccharide, polyol, and lipid transporters > L-Arabinose/D-xylose transporter

The ortholog described above: L-arabinose/D-xylose transport system permease protein
KEGG ortholog K25047
Symbol: xacI

Cross-references:
COG: COG0395
TC: 3.A.1.1.56

References:
Johnsen U et al. Uptake of D-xylose and L-arabinose in Haloferax volcanii involves an ABC transporter of the CUT1 subfamily. FEMS Microbiol Lett 366:fnz089 (2019) doi:10.1093/femsle/fnz089
